MNXR180056: TR_met402_c_p

Reaction: carbamate (MNXM742) [side 1] = carbamate (MNXM742) [side 2]
Mass and charge balanced. Transport between compartments.
Compounds:
- carbamate (MNXM742; chebi:13941), CH2NO2, charge -1, SMILES [H]N([H])C(=O)[O-]

The same reaction in each source database:
- ModelSEED rxn31793 (TR_met402_c_p): Carbamate [inside] = Carbamate [outside]
